A KEGG ortholog group

Functional classification
* KEGG Orthology (KO) > Not Included in Pathway or Brite > Unclassified: metabolism > Enzymes with EC numbers
* Enzymes > 2. Transferases > 2.3  Acyltransferases > 2.3.1  Transferring groups other than aminoacyl groups > 2.3.1.97  this ortholog

This ortholog is glycylpeptide N-tetradecanoyltransferase.
KEGG ortholog K00671
Symbol: NMT
EC: 2.3.1.97

Genes in model organisms
* Homo sapiens (human): NMT1, NMT2
* Mus musculus (house mouse): Nmt1, Nmt2
* Drosophila melanogaster (fruit fly): Nmt
* Caenorhabditis elegans (nematode): nmt-1
* Saccharomyces cerevisiae (budding yeast): NMT1
* Arabidopsis thaliana (thale cress): NMT1
* Rattus norvegicus (rat): Nmt1, Nmt2
* Danio rerio (zebrafish): nmt1a, nmt2, nmt1b
* Schizosaccharomyces pombe (fission yeast): myr1
* Oryza sativa japonica (Japanese rice): 4327681

Cross-references
* GO: 0004379

References
* McIlhinney RA et al. Characterization of human and rat brain myristoyl-CoA:protein N-myristoyltransferase: evidence for an alternative splice variant of the enzyme. Biochem J 333 ( Pt 3):491-5 (1998) PMID:9677304
